# GlnR regulon

Organism: Streptococcus sanguinis SK36
Source: RegPrecise 3
Regulator type: Transcription factor
Regulation mode: repressor
Size: 13 genes in 6 operons
Method: comparative genomics reconstruction; positions are relative to the first gene's start codon

Regulated operons:
Operon citB-citZ-icd
  Site: ATGTTATAAAACATAACAT at -99 (score 6.1)
  citB (SSA_0702): Aconitate hydratase (EC 4.2.1.3)
  citZ (SSA_0703): Citrate synthase (EC 2.3.3.1)
  icd (SSA_0704): Isocitrate dehydrogenase [NADP] (EC 1.1.1.42)
Operon glnR-glnA
  Site: GTGTAAGAAAATCTAACAT at -75 (score 5.8)
  glnR (SSA_0306): Nitrogen metabolism transcriptional regulator GlnR, MerR family
  glnA (SSA_0307): Glutamine synthetase type I (EC 6.3.1.2)
Operon aliB
  Site: ATGTTATAAAATGTAACAT at -36 (score 6.1)
  aliB (SSA_1066): ABC transporter substrate-binding lipoprotein-oligopeptide transport
Operon gdhA
  Site: ATGTAATAAAATATGACAT at -122 (score 5.9)
  gdhA (SSA_0371): Glutamate dehydrogenase, NADP-specific (EC 1.4.1.4)
Operon glnP-glnQ
  Site: ATGTCAGAAAATCTAACAT at -90 (score 6.2)
  glnP (SSA_1359): Glutamine ABC transporter, permease and substrate-binding protein
  glnQ (SSA_1360): Glutamine ABC transporter, ATP-binding protein
Operon gluQ-gluH-gluM-gluP
  Site: ATGTCATATTATCTAACAC at -32 (score 5.9)
  gluQ (SSA_1566): Glutamate ABC transporter, ATP-binding protein
  gluH (SSA_1567): Glutamate ABC transporter, substrate-binding protein
  gluM (SSA_1568): Glutamate ABC transporter, permease protein 1
  gluP (SSA_1569): Glutamate ABC transporter, permease protein 2

Biological process: Nitrogen assimilation
Effector: Phosphorylated NtrB, signal histidine kinase
Regulator family: MerR
Regulator locus tag: SSA_0306
Regulog: GlnR - Streptococcaceae
